Pathway figure: Microbiota-immune-metabolite signaling pathways
Paper: Gut microbiota-epigenetic interactions in systemic aging: mechanistic drivers for endocrine and reproductive network remodeling and therapeutic modulation. Christopher Birigwa, et al. Front Aging. 2026 Jun 01;7(NA). PMC13265574, F4
Text mining of the figure suggests these Homo sapiens genes: AHR, ARNT, TLR2

Caption: Microbiota-immune-metabolite signaling pathways. The diagram shows three primary routes by which SCFAs (butyrate, acetate, propionate) act on target cells: (i) SCFAs bind to GPCRs (GPR109A, GPR43, GPR41) on the cell membrane, leading to signal transduction through PLC, MAPK, on intestinal epithelial and immune cells, leading to inhibition of NF-κB signaling, reduced pro-inflammatory cytokine production and other pathways. (ii) Propionate and butyrate enter the cell, move to the nucleus, inhibit HDAC, and activate HAT, resulting in increased histone acetylation and gene regulation. (iii) SCFAs enter the cell with the help of AhR, then translocate to the nucleus where AhR and ARNT bind DNA (XRE) to regulate gene expression. Tryptophan metabolites (IAA, IPA, IAld) also activate AhR signalling. Microbiota regulate extracellular ATP metabolism via ecto-nucleosidase (eNTPdase), generating adenosine, which promotes IL-10 and TGF-β production, leading to elevated Treg cells and suppression of Th1/Th17 responses. Butyrate further enhances Treg differentiation and supports epithelial integrity. The bottom of the diagram indicates the evidence translation spectrum: in vitro models → animal models → human observational studies → clinical intervention evidence
